Regulator: IL33
Type: protein
Organism: Homo sapiens
Identifier: O95760
Protein name: Interleukin-33

Targets:
1. IL33 up-regulates M2_polarization (phenotype). PMID 36660926
2. IL33 up-regulates the activity of IL1RL1 by binding. PMID 16286016